# Iobitridol (JAN/INN)
KEGG drug D01181

Properties:
- Formula: C20H28I3N3O9
- Exact mass: 834.8960
- Mol weight: 835.16

Efficacy:
- Diagnostic aid (contrast medium)

Interactions:
- Drug interaction

Classification:
- Anatomical Therapeutic Chemical (ATC) classification > V VARIOUS > V08 CONTRAST MEDIA > V08A X-RAY CONTRAST MEDIA, IODINATED > V08AB Watersoluble, nephrotropic, low osmolar X-ray contrast media > V08AB11 Iobitridol

Comment:
- ATC code: V08AB11

Cross-references:
- CAS: 136949-58-1
- PubChem: 7848244
- ChEBI: 31701
- LigandBox: D01181
- NIKKAJI: J550.711A
